Organism: Homo sapiens
Category: Metabolite Pathway / Drug Action

## Compounds and other labels in the diagram
Gadodiamide

Pathway: Gadodiamide Drug Metabolism Action Pathway (SMP0142687, PW144355)